Reaction: hydrogencarbonate (MNXM1094693) [side 1] + prostaglandin I2 (MNXM1197) [side 2] = hydrogencarbonate (MNXM1094693) [side 2] + prostaglandin I2 (MNXM1197) [side 1]
Mass and charge balanced. Transport between compartments.
Compounds:
- hydrogencarbonate (MNXM1094693; chebi:17544), CHO3, charge -1, SMILES [H]OC(=O)[O-]
- prostaglandin I2 (MNXM1197; chebi:57403), C20H31O5, charge -1, SMILES CCCCC[C@H](O)/C=C/[C@@H]1[C@H]2C/C(=C/CCCC(=O)[O-])O[C@H]2C[C@H]1O

The same reaction in each source database:
- BiGG: Bicarbonate [extracellular] + Prostaglandin I2 [cytosol] = Bicarbonate [cytosol] + Prostaglandin I2 [extracellular]

Names: Prostaglandin I2 transport

Source identifiers: BiGG PROSTGI2t
MetaNetX MNXR103206
